Organism: Escherichia coli K-12 MG1655
EC: 7.6.2.5
Location: Cell inner membrane; Peripheral membrane protein
General function: Involved in nucleotide binding
Specific function: Part of the ABC transporter complex CcmAB involved in the biogenesis of c-type cytochromes; once thought to export heme, this seems not to be the case, but its exact role is uncertain. Responsible for energy coupling to the transport system

Reactions:
ADP + Phosphate + 4 Hydrogen ion + Heme + Nickel(2+) + Iron chelate + Taurine + Molybdate + Magnesium + Fe3+ + Potassium + Polyamine + vitamin B12 + Sulfate + glycerol-3-phosphate + Phosphonate + D-Maltose <=> Adenosine triphosphate + 3 Hydrogen ion + Water (R00086; PMID 21988831)
Adenosine triphosphate + Water + heme(In) => ADP + Inorganic phosphate + heme(Out)

Metabolites:
Adenosine triphosphate; ADP; Heme; Hydrogen ion; Inorganic phosphate; Phosphate; Water

Gene Ontology:
Component: cell part; outer membrane-bounded periplasmic space; periplasmic space
Function: adenyl nucleotide binding; adenyl ribonucleotide binding; ATP binding; ATPase activity; binding; catalytic activity; hydrolase activity; hydrolase activity, acting on acid anhydrides; hydrolase activity, acting on acid anhydrides, in phosphorus-containing anhydrides; nucleoside binding; nucleoside-triphosphatase activity; nucleotide binding; purine nucleoside binding; pyrophosphatase activity; transporter activity
Process: cellular component assembly; cellular component organization; cellular component organization or biogenesis; cellular protein complex assembly; cytochrome complex assembly; macromolecular complex assembly; protein complex assembly

References:
PMID 9278503, PMID 10708391, PMID 16738553, PMID 10339610, PMID 7635817

Protein: Cytochrome c biogenesis ATP-binding export protein CcmA (ccmA, b2201, UniProt P33931); also called Heme exporter protein A